MNXR152107: UDP-glucose:zeaxanthin beta-D-glucosyltransferase

Reaction: 2 UDP (MNXM1102128) + 2 H(+) (MNXM1) + zeaxanthin bis(beta-D-glucoside) (MNXM735723) = 2 UDP-alpha-D-glucose (MNXM1364019) + all-trans-zeaxanthin (MNXM1364630)
Mass and charge balanced.
Compounds:
- UDP (MNXM1102128; chebi:58223), C9H11N2O12P2, charge -3, SMILES O=C1C=CN([C@@H]2O[C@H](COP(=O)([O-])OP(=O)([O-])[O-])[C@@H](O)[C@H]2O)C(=O)N1
- H(+) (MNXM1; mnx:PROTON), H, charge 1, SMILES [H+]
- zeaxanthin bis(beta-D-glucoside) (MNXM735723; chebi:63067), C52H76O12, charge 0, SMILES CC1=C(/C=C/C(C)=C/C=C/C(C)=C/C=C/C=C(C)/C=C/C=C(C)/C=C/C2=C(C)C[C@@H](O[C@@H]3O[C@H](CO)[C@@H](O)[C@H](O)[C@H]3O)CC2(C)C)C(C)(C)C[C@H](O[C@@H]2O[C@H](CO)[C@@H](O)[C@H](O)[C@H]2O)C1
- UDP-alpha-D-glucose (MNXM1364019; chebi:58885), C15H22N2O17P2, charge -2, SMILES O=C1C=CN([C@@H]2O[C@H](COP(=O)([O-])OP(=O)([O-])O[C@H]3O[C@H](CO)[C@@H](O)[C@H](O)[C@H]3O)[C@@H](O)[C@H]2O)C(=O)N1
- all-trans-zeaxanthin (MNXM1364630; chebi:27547), C40H56O2, charge 0, SMILES CC1=C(/C=C/C(C)=C/C=C/C(C)=C/C=C/C=C(C)/C=C/C=C(C)/C=C/C2=C(C)C[C@@H](O)CC2(C)C)C(C)(C)C[C@H](O)C1
EC numbers: 2.4.1.276 (zeaxanthin glucosyltransferase)

The same reaction in each source database:
- KEGG R07574 (UDP-glucose:zeaxanthin beta-D-glucosyltransferase): Zeaxanthin + 2 UDP-glucose <=> Zeaxanthin diglucoside + 2 UDP
- MetaCyc RXN-12230: 2 UDP-alpha-D-glucose + zeaxanthin => zeaxanthin bis(beta-D-glucoside) + 2 UDP + 2 H+
- Rhea 31543: all-trans-zeaxanthin + 2 UDP-alpha-D-glucose = zeaxanthin bis(beta-D-glucoside) + 2 UDP + 2 H(+)
- ModelSEED rxn07405 (UDP-glucose:zeaxanthin beta-D-glucosyltransferase; R07574; crtX (gene name); zeaxanthin glucosyltransferase): 2 UDP-glucose + Zeaxanthin = 2 UDP + Zeaxanthin diglucoside
- ModelSEED rxn22638 (zeaxanthin glucosyltransferase; RXN-12230.c; UDP-glucose:zeaxanthin beta-D-glucosyltransferase; crtX (gene name)): Zeaxanthin + 2 UDP-GLUCOSE = 2 UDP + Zeaxanthin diglucoside
- ModelSEED rxn22639 (zeaxanthin glucosyltransferase; RXN-12230.e; UDP-glucose:zeaxanthin beta-D-glucosyltransferase; crtX (gene name)): Zeaxanthin + 2 UDP-GLUCOSE = 2 UDP + Zeaxanthin diglucoside
- ModelSEED rxn37127 (zeaxanthin glucosyltransferase; RXN-12230.e.metaexp.CPD-12575; UDP-glucose:zeaxanthin beta-D-glucosyltransferase; crtX (gene name)): 2 UDP-glucose + Zeaxanthin = 2 UDP + Zeaxanthin diglucoside
